BRD4 in innate immunity
Pharmacological Modulation of BET Family in Sepsis. Nian Wang, et al. Front Pharmacol. 2021;12:642294. PMC7990776, F2

BRD4 in innate immunity. BRD4 can sense and orchestrate different PRR-mediated innate immunity through transcriptional regulation. First, upon pathogen infection (e.g., bacteria, fungi, parasites, and viruses), BRD4 regulates the activation of different TLR-mediated NF-κB pathways through promoting the phosphorylation of RELA at Ser276 and its acetylation at Lys310. In addition, BRD4 recruits CycT1 and CDK9 (also known as P-TEFb) to the promoters of target genes which can phosphorylate RNA pol II at serine 2 and 5, thereby initiating gene transcriptional machinery. Second, BRD4 can promote or inhibit the activation of NLRP3 inflammasome pathway through transcriptional regulation of NRLP3 and CASP1 in a RELA-dependent manner. BRD4-mediated NLRP3 expression in innate immunity is context dependent. Third, cytoplasmic DNA derived from viruses and dead cells activates CGAS and produces endogenous cyclic dinucleotide cGAMP, which further binds to STING1 located in the endoplasmic reticulum, then induces the dimerization and translocation of STING1 from the ER to the perinuclear region. During trafficking, STING1 recruits and activates TBK1, stimulates the phosphorylation and nuclear translocation of IRF3, and to a lesser extent NFKB1, which leads to the production of type 1 IFN and other inflammatory cytokines (e.g., TNF and IL6).; Abbreviations: ATP, adenosine triphosphate; BRD4, bromodomain containing 4; CASP1, caspase 1; CASP4, caspase 4; CASP5, caspase 5; CASP11, caspase 11; CDK9, cyclin-dependent kinase 9; cGAMP, cyclic GMP-AMP; CGAS, cyclic GMP-AMP synthase; CHUK, component of inhibitor of nuclear factor kappa B kinase complex; CycT1, cyclin T1; dsDNA, double-stranded DNA; dsRNA, double-stranded RNA; ER, endoplasmic reticulum; HMGB1, high mobility group box 1, IFN, interferon; IKBKB, inhibitor of nuclear factor kappa B kinase regulatory subunit beta; IKBKG, inhibitor of nuclear factor kappa B kinase regulatory subunit gamma; ILs, interleukins; IL1A, interleukin 1 alpha; IL1B, interleukin 1 beta; IL18, interleukin 18; IL6, interleukin 6;IRF3, interferon regulatory factor 3; GSDMD, gasdermin D; GSDMD-NT, gasdermin D N-terminal domain; GTP, guanosine triphosphate; LPS, lipopolysaccharide; mtDNA, mitochondrial DNA; MYD88, myeloid differentiation primary response 88 (MYD88); NFKBIA, NFKB inhibitor alpha; NFKB1, nuclear factor kappa B subunit 1; NLRP3, NLR family pyrin domain containing 3; p-TEFb, positive transcription elongation factor b; PYCARD, PYD and CARD domain containing; RELA, RELA proto-oncogene; RNA pol II, RNA polymerase II; ROS, reactive oxygen species; ssRNA, single-stranded RNA; STING1, stimulator of interferon response cGAMP interactor 1; TBK1, TANK binding kinase 1; TLR, toll-like receptor (numbers 1-9); TNF, tumor necrosis factor.

Automatic matches of the figure's words to Homo sapiens gene names (unchecked): IL18, HMGB1, TLR1, GSDMD, MYD88, CGAS, TLR3, IKBKG, CHUK, IKBKB, CASP5, CASP4, STING1, NFKBIA, NLRP3, RELA, TNF, IL1B, IL6, TBK1, IRF3, CDK9, BRD4, CASP1
Automatic matches of the figure's words to Mus musculus gene names (unchecked): Il18, Hmgb1, Tlr1, Tlr12, Gsdmd, Myd88, Cgas, Tlr3, Ikbkg, Chuk, Ikbkb, Casp4, Sting1, Nfkbia, Nlrp3, Rela, Tnf, Il1b, Il6, Tbk1, Irf3, ac, Cdk9, Brd4, Casp1
